MNXR160543: PEtransport

Reaction: Phosphatidyl ethanolamine(plasmodium,C16:0,C16:0) (MNXM1093922) [side 1] = Phosphatidyl ethanolamine(plasmodium,C16:0,C16:0) (MNXM1093922) [side 2]
Mass and charge balanced. Transport between compartments.
Compounds:
- Phosphatidyl ethanolamine(plasmodium,C16:0,C16:0) (MNXM1093922; biggM:pe_pf_16_0_16_0)

The same reaction in each source database:
- BiGG PEt_16_0_16_0 (PEtransport): Phosphatidyl ethanolamine(plasmodium,C16:0,C16:0) [cytosol] = Phosphatidyl ethanolamine(plasmodium,C16:0,C16:0) [endoplasmic reticulum]
